Ortholog: threonine 3-dehydrogenase
KEGG ortholog K15789
Symbol: TDH
EC: 1.1.1.103

Reactions catalysed
* L-Threonine + NAD+ <=> L-2-Amino-3-oxobutanoic acid + NADH + H+ (R01465)

Pathways
* Glycine, serine and threonine metabolism (map00260)
* Metabolic pathways (map01100)

Functional classification
* Enzymes > 1. Oxidoreductases > 1.1  Acting on the CH-OH group of donors > 1.1.1  With NAD+ or NADP+ as acceptor > 1.1.1.103  L-threonine 3-dehydrogenase

Genes in model organisms
* Mus musculus (house mouse): Tdh
* Drosophila melanogaster (fruit fly): Tdh
* Caenorhabditis elegans (nematode): F08F3.4
* Rattus norvegicus (rat): Tdh
* Danio rerio (zebrafish): tdh, tdh2

Cross-references
* GO: 0008743

References
* Edgar AJ. Molecular cloning and tissue distribution of mammalian L-threonine 3-dehydrogenases. BMC Biochem 3:19 (2002) doi:10.1186/1471-2091-3-19
